Relations of Homo sapiens GDPGP1 in Comparative Toxicogenomics Database, through Pathway Commons

GDPGP1 is affected by N(alpha)-methyl-L-tryptophan [PMID 31054353]; Resveratrol [PMID 23557933]; S-(1,2-dichlorovinyl)-L-cysteine [PMID 35811015]; cisplatin [PMID 27392435]; doxorubicin [PMID 29803840]; leflunomide [PMID 28988120]; lipopolysaccharide [PMID 35811015]; niclosamide [PMID 36318118]; paracetamol [PMID 29067470]; sunitinib [PMID 31533062]; urethane [PMID 28818685]; valproic acid [PMID 29154799].